TFAP2D: pathway-derived functional interactions
Reactome functional interaction network. Organism: Homo sapiens.

- TFAP2D is acted on by [expression control] TCF12.